Relations of Homo sapiens PTPRG-AS1 in Comparative Toxicogenomics Database, through Pathway Commons

PTPRG-AS1 is affected by benzo[a]pyrene [PMID 32234424]; gold molecular entity [PMID 34973136]; methylmercury chloride [PMID 28001369]; valproic acid [PMID 25979313].